Reducedferredoxin (cpd11620) in ModelSEED biochemistry

formula Fe2R4S6, charge 4, mass 308.0

Synonyms: Reduced ferredoxin

KEGG C00138; BiGG fdxrd

Formed in:
- 2 L-Glutamate + Oxidizedferredoxin <=> 2-Oxoglutarate + L-Glutamine + 2 H+ + Reducedferredoxin (rxn05760, EC 1.4.7.1)
- 2 H2O + NH3 + 6 Oxidizedferredoxin <=> 7 H+ + Nitrite + 6 Reducedferredoxin (rxn05893, EC 1.7.7.1)
- H2O + Nitrite + 2 Oxidizedferredoxin <=> 3 H+ + Nitrate + 2 Reducedferredoxin (rxn05894, EC 1.7.7.2)
- 3 H2O + H2S + 3 Oxidizedferredoxin <=> 6 H+ + Sulfite + 3 Reducedferredoxin (rxn05902, EC 1.8.7.1)
- CoA + 2-Oxobutyrate + Oxidizedferredoxin <=> CO2 + H+ + Propionyl-CoA + Reducedferredoxin (rxn05940, EC 1.2.7.1, 1.2.7.2)
- H2O + p-Cresol + Ferredoxin <=> p-Hydroxybenzaldehyde + Reducedferredoxin (rxn06214, EC 1.17.99.1)
- Selenide + Oxidizedferredoxin <=> Selenite + Reducedferredoxin (rxn06422, EC 1.8.7.1)
- H2O + Calcidiol + Oxidizedferredoxin <=> O2 + 2 H+ + Vitamin D3 + Reducedferredoxin (rxn06424, EC 1.14.13.-)
- (3Z)-Phytochromobilin + Oxidizedferredoxin <=> 2 H+ + Biliverdin + Reducedferredoxin (rxn06451, EC 1.3.7.4)
- H2O + CO + Oxidizedferredoxin <=> CO2 + 3 H+ + Reducedferredoxin (rxn07189, EC 1.2.7.4)
- H2O + RCHO + 2 Oxidizedferredoxin <=> 2 H+ + 2 Reducedferredoxin + Acid (rxn07190, EC 1.2.7.5)
- H2O + Glyceraldehyde3-phosphate + Oxidizedferredoxin <=> 3 H+ + 3-Phosphoglycerate + Reducedferredoxin (rxn07191, EC 1.2.7.5, 1.2.7.6)
- CoA + Indolepyruvate + Oxidizedferredoxin <=> CO2 + H+ + S-2-(Indol-3-yl)acetyl-CoA + Reducedferredoxin (rxn07193, EC 1.2.7.8)
- H2O + Phenylcarbinol + Oxidizedferredoxin <=> O2 + 2 H+ + Toluol + Reducedferredoxin (rxn11959, EC 1.14.13.-, 1.14.15.-)
- H2O + p-Cresol + 4 Ferredoxin <=> p-Hydroxybenzaldehyde + 4 Reducedferredoxin (rxn11963, EC 1.17.99.1)
- 3 H2O + Selenide + 6 Oxidizedferredoxin <=> 7 H+ + Selenite + 6 Reducedferredoxin (rxn11987, EC 1.8.7.1)
- (3Z)-Phytochromobilin + 2 Oxidizedferredoxin <=> 2 H+ + Biliverdin + 2 Reducedferredoxin (rxn11991, EC 1.3.7.4)
- 2 L-Glutamate + 2 Oxidizedferredoxin <=> 2-Oxoglutarate + L-Glutamine + 2 H+ + 2 Reducedferredoxin (rxn12822, EC 1.4.7.1)
- Formate + Oxidizedferredoxin <=> CO2 + H+ + Reducedferredoxin (rxn13775, EC 1.2.2.1)
- CoA + 3-Methyl-2-oxobutanoate + 2 Oxidizedferredoxin <=> CO2 + H+ + Isobutyryl-CoA + 2 Reducedferredoxin (rxn13962, EC 1.2.7.7)
- 3 H2O + H2S + 6 Oxidizedferredoxin <=> 6 H+ + Sulfite + 6 Reducedferredoxin (rxn14057, EC 1.8.7.1)
- H2O + D-Glyceraldehyde + Oxidizedferredoxin <=> 3 H+ + Glycerate + Reducedferredoxin (rxn14108, EC 1.2.7.5)
- CoA + 3MOP + 2 Oxidizedferredoxin <=> CO2 + H+ + 2-Methylbutyryl-CoA + 2 Reducedferredoxin (rxn14109, EC 1.2.7.7)
- CoA + 4MOP + 2 Oxidizedferredoxin <=> CO2 + H+ + Isovaleryl-CoA + 2 Reducedferredoxin (rxn14152, EC 1.2.7.7)
- CoA + 2-Oxobutyrate + 2 Oxidizedferredoxin <=> CO2 + H+ + Propionyl-CoA + 2 Reducedferredoxin (rxn14178, EC 1.2.7.1, 1.2.7.2)
- H2O + p-Cresol + 4 Oxidizedferredoxin <=> 4 H+ + p-Hydroxybenzaldehyde + 4 Reducedferredoxin (rxn14227, EC 1.17.99.1)
- H2O + p-Cresol + 2 Oxidizedferredoxin <=> O2 + 2 H+ + Toluol + 2 Reducedferredoxin (rxn15411, EC 1.14.15.-)
- Oxalate + 2 Oxidizedferredoxin <=> 2 CO2 + 2 Reducedferredoxin (rxn16328, EC 1.2.7.10)
- (3Z)-Phycoerythrobilin + 2 Oxidizedferredoxin <=> 4 H+ + Biliverdin + 2 Reducedferredoxin (rxn16333, EC 1.3.7.6)
- NAD + 2 Oxidizedferredoxin + 2 H2 <=> NADH + 3 H+ + 2 Reducedferredoxin (rxn16350, EC 1.12.1.4)
- Oxidizedferredoxin + hn + Reduced plastocyanin <=> Reducedferredoxin + Oxidized plastocyanin (rxn16384, EC 1.97.1.12)
- H2O + Selenide + Oxidizedferredoxin <=> Selenite + Reducedferredoxin (rxn31438)
- Reducedferredoxin [inside] <=> Reducedferredoxin [outside] (rxn32106)
- 2 L-Glutamate + 2 Oxidizedferredoxin <=> 2-Oxoglutarate + 2 H+ + Glutamine + 2 Reducedferredoxin (rxn33968, EC 1.4.7.1)
- H2S + 3 Oxidizedferredoxin <=> Sulfite + 3 Reducedferredoxin (rxn34007, EC 1.8.7.1)
- H2O + NH3 + 3 Oxidizedferredoxin + Mitochindrial Hydroxide <=> Nitrite + 3 Reducedferredoxin (rxn34010, EC 1.7.7.2)
- Oxidizedferredoxin + 2 hn + 2 Plastocyanin(Cu+) <=> Reducedferredoxin + 2 Plastocyanin(Cu2+) (rxn34263)
- 4 NADPH + O2 + Oxidizedferredoxin + Palmitoyl-ACP <=> 2 H2O + 4 NADP + 2 H+ + Reducedferredoxin + Hexadecenoyl-ACP (rxn34706)
- 4 NADPH + O2 + Oxidizedferredoxin + Stearoyl-[acyl-carrier protein] <=> 2 H2O + 4 NADP + Reducedferredoxin + cis-octadec-9-enoyl-[acyl-carrier protein] ((9Z)-n-C18:1) (rxn34707)
- 4 NADPH + O2 + Oxidizedferredoxin + Digalactosyldiacylglycerol (1-(9Z)-octadecenoyl,2-(7Z,10Z)-hexadecadienoyl, 18:1(9Z)/16:2(7Z,10Z)) <=> 2 H2O + 4 NADP + Reducedferredoxin + Digalactosyldiacylglycerol (1-(9Z)-octadecenoyl,2-(4Z,7Z,10Z)-hexadecatrienoyl, 18:1(9Z)/16:3(4Z,7Z,10Z)) (rxn34892)
- 4 NADPH + O2 + Oxidizedferredoxin + Digalactosyldiacylglycerol (1-(9Z,12Z)-octadecadienoyl,2-(7Z,10Z)-hexadecadienoyl, 18:2(9Z,12Z)/16:2(7Z,10Z)) <=> 2 H2O + 4 NADP + Reducedferredoxin + Digalactosyldiacylglycerol (1-(9Z,12Z)-octadecadienoyl,2-(4Z,7Z,10Z)-hexadecatrienoyl, 18:2(9Z,12Z)/16:3(4Z,7Z,10Z)) (rxn34893)
- 4 NADPH + O2 + Oxidizedferredoxin + Digalactosyldiacylglycerol (1-(9Z,12Z,15Z)-octadecatrienoyl,2-(7Z,10Z)-hexadecadienoyl, 18:3(9Z,12Z,15Z)/16:2(7Z,10Z)) <=> 2 H2O + 4 NADP + Reducedferredoxin + Digalactosyldiacylglycerol (1-(9Z,12Z,15Z)-octadecatrienoyl,2-(4Z,7Z,10Z)-hexadecatrienoyl, 18:3(9Z,12Z,15Z)/16:3(4Z,7Z,10Z)) (rxn34894)
- 4 NADPH + O2 + Oxidizedferredoxin + Digalactosyldiacylglycerol (1-(9Z,12Z,15Z)-octadecatrienoyl,2-(4Z,7Z,10Z)-hexadecatrienoyl, 18:3(9Z,12Z,15Z)/16:3(4Z,7Z,10Z)) <=> 2 H2O + 4 NADP + Reducedferredoxin + Digalactosyldiacylglycerol (1-(9Z,12Z,15Z)-octadecatrienoyl,2-(4Z,7Z,10Z,13Z)-hexadecatetraenoyl, 18:3(9Z,12Z,15Z)/16:4(4Z,7Z,10Z,13Z)) (rxn34895)
- 4 NADPH + O2 + Oxidizedferredoxin + Digalactosyldiacylglycerol (1-(9Z)-octadecenoyl,2-hexadecanoyl, 18:1(9Z)/16:0) <=> 2 H2O + 4 NADP + Reducedferredoxin + Digalactosyldiacylglycerol (1-(9Z)-octadecenoyl,2-(7Z)-hexadecenoyl, 18:1(9Z)/16:1(7Z)) (rxn34896)
- 4 NADPH + O2 + Oxidizedferredoxin + Digalactosyldiacylglycerol (1-(9Z,12Z)-octadecadienoyl,2-hexadecanoyl, 18:2(9Z,12Z)/16:0) <=> 2 H2O + 4 NADP + Reducedferredoxin + Digalactosyldiacylglycerol (1-(9Z,12Z)-octadecadienoyl,2-(7Z)-hexadecenoyl, 18:2(9Z,12Z)/16:1(7Z)) (rxn34897)
- 4 NADPH + O2 + Oxidizedferredoxin + Digalactosyldiacylglycerol (1-(9Z)-octadecenoyl,2-(7Z,10Z)-hexadecadienoyl, 18:1(9Z)/16:2(7Z,10Z)) <=> 2 H2O + 4 NADP + Reducedferredoxin + Digalactosyldiacylglycerol (1-(9Z)-octadecenoyl,2-(7Z,10Z,13Z)-hexadecatrienoyl, 18:1(9Z)/16:3(7Z,10Z,13Z)) (rxn34916)
- 4 NADPH + O2 + Oxidizedferredoxin + Digalactosyldiacylglycerol (1-(9Z,12Z)-octadecadienoyl,2-(7Z,10Z)-hexadecadienoyl, 18:2(9Z,12Z)/16:2(7Z,10Z)) <=> 2 H2O + 4 NADP + Reducedferredoxin + Digalactosyldiacylglycerol (1-(9Z,12Z)-octadecadienoyl,2-(7Z,10Z,13Z)-hexadecatrienoyl, 18:2(9Z,12Z)/16:3(7Z,10Z,13Z)) (rxn34917)
- 4 NADPH + O2 + Oxidizedferredoxin + Digalactosyldiacylglycerol (1-(9Z,12Z)-octadecadienoyl,2-hexadecanoyl, 18:2(9Z,12Z)/16:0) <=> 2 H2O + 4 NADP + Reducedferredoxin + Digalactosyldiacylglycerol (1-(9Z,12Z,15Z)-octadecatrienoyl,2-hexadecanoyl, 18:3(9Z,12Z,15Z)/16:0) (rxn34918)
- 4 NADPH + O2 + Oxidizedferredoxin + Digalactosyldiacylglycerol (1-(9Z,12Z)-octadecadienoyl,2-(7Z,10Z)-hexadecadienoyl, 18:2(9Z,12Z)/16:2(7Z,10Z)) <=> 2 H2O + 4 NADP + Reducedferredoxin + Digalactosyldiacylglycerol (1-(9Z,12Z,15Z)-octadecatrienoyl,2-(7Z,10Z)-hexadecadienoyl, 18:3(9Z,12Z,15Z)/16:2(7Z,10Z)) (rxn34919)
- 4 NADPH + O2 + Oxidizedferredoxin + Digalactosyldiacylglycerol (1-(9Z,12Z)-octadecadienoyl,2-(4Z,7Z,10Z)-hexadecatrienoyl, 18:2(9Z,12Z)/16:3(4Z,7Z,10Z)) <=> 2 H2O + 4 NADP + Reducedferredoxin + Digalactosyldiacylglycerol (1-(9Z,12Z,15Z)-octadecatrienoyl,2-(4Z,7Z,10Z)-hexadecatrienoyl, 18:3(9Z,12Z,15Z)/16:3(4Z,7Z,10Z)) (rxn34920)
- 4 NADPH + O2 + Oxidizedferredoxin + Digalactosyldiacylglycerol (1-(9Z,12Z)-octadecadienoyl,2-(7Z,10Z,13Z)-hexadecatrienoyl, 18:2(9Z,12Z)/16:3(7Z,10Z,13Z)) <=> 2 H2O + 4 NADP + Reducedferredoxin + Digalactosyldiacylglycerol (1-(9Z,12Z,15Z)-octadecatrienoyl,2-(7Z,10Z,13Z)-hexadecatrienoyl, 18:3(9Z,12Z,15Z)/16:3(7Z,10Z,13Z)) (rxn34921)
- 4 NADPH + O2 + Oxidizedferredoxin + Digalactosyldiacylglycerol (1-(9Z,12Z,15Z)-octadecatrienoyl,2-(7Z,10Z)-hexadecadienoyl, 18:3(9Z,12Z,15Z)/16:2(7Z,10Z)) <=> 2 H2O + 4 NADP + Reducedferredoxin + Digalactosyldiacylglycerol (1-(9Z,12Z,15Z)-octadecatrienoyl,2-(7Z,10Z,13Z)-hexadecatrienoyl, 18:3(9Z,12Z,15Z)/16:3(7Z,10Z,13Z)) (rxn34922)
- 4 NADPH + O2 + Oxidizedferredoxin + Digalactosyldiacylglycerol (1-(9Z,12Z,15Z)-octadecatrienoyl,2-(7Z,10Z,13Z)-hexadecatrienoyl, 18:3(9Z,12Z,15Z)/16:3(7Z,10Z,13Z)) <=> 2 H2O + 4 NADP + Reducedferredoxin + Digalactosyldiacylglycerol (1-(9Z,12Z,15Z)-octadecatrienoyl,2-(4Z,7Z,10Z,13Z)-hexadecatetraenoyl, 18:3(9Z,12Z,15Z)/16:4(4Z,7Z,10Z,13Z)) (rxn34923)
- 4 NADPH + O2 + Oxidizedferredoxin + Digalactosyldiacylglycerol (1-(9Z)-octadecenoyl,2-(7Z)-hexadecenoyl, 18:1(9Z)/16:1(7Z)) <=> 2 H2O + 4 NADP + Reducedferredoxin + Digalactosyldiacylglycerol (1-(9Z)-octadecenoyl,2-(7Z,10Z)-hexadecadienoyl, 18:1(9Z)/16:2(7Z,10Z)) (rxn34924)
- 4 NADPH + O2 + Oxidizedferredoxin + Digalactosyldiacylglycerol (1-(9Z)-octadecenoyl,2-hexadecanoyl, 18:1(9Z)/16:0) <=> 2 H2O + 4 NADP + Reducedferredoxin + Digalactosyldiacylglycerol (1-(9Z,12Z)-octadecadienoyl,2-hexadecanoyl, 18:2(9Z,12Z)/16:0) (rxn34925)
- 4 NADPH + O2 + Oxidizedferredoxin + Digalactosyldiacylglycerol (1-(9Z)-octadecenoyl,2-(7Z)-hexadecenoyl, 18:1(9Z)/16:1(7Z)) <=> 2 H2O + 4 NADP + Reducedferredoxin + Digalactosyldiacylglycerol (1-(9Z,12Z)-octadecadienoyl,2-(7Z)-hexadecenoyl, 18:2(9Z,12Z)/16:1(7Z)) (rxn34926)
- 4 NADPH + O2 + Oxidizedferredoxin + Digalactosyldiacylglycerol (1-(9Z)-octadecenoyl,2-(9Z)-hexadecenoyl, 18:1(9Z)/16:1(9Z)) <=> 2 H2O + 4 NADP + Reducedferredoxin + Digalactosyldiacylglycerol (1-(9Z,12Z)-octadecadienoyl,2-(9Z)-hexadecenoyl, 18:2(9Z,12Z)/16:1(9Z)) (rxn34927)
- 4 NADPH + O2 + Oxidizedferredoxin + Digalactosyldiacylglycerol (1-(9Z)-octadecenoyl,2-(7Z,10Z)-hexadecadienoyl, 18:1(9Z)/16:2(7Z,10Z)) <=> 2 H2O + 4 NADP + Reducedferredoxin + Digalactosyldiacylglycerol (1-(9Z,12Z)-octadecadienoyl,2-(7Z,10Z)-hexadecadienoyl, 18:2(9Z,12Z)/16:2(7Z,10Z)) (rxn34928)
- 4 NADPH + O2 + Oxidizedferredoxin + Digalactosyldiacylglycerol (1-(9Z,12Z)-octadecadienoyl,2-(7Z)-hexadecenoyl, 18:2(9Z,12Z)/16:1(7Z)) <=> 2 H2O + 4 NADP + Reducedferredoxin + Digalactosyldiacylglycerol (1-(9Z,12Z)-octadecadienoyl,2-(7Z,10Z)-hexadecadienoyl, 18:2(9Z,12Z)/16:2(7Z,10Z)) (rxn34929)
- 4 NADPH + O2 + Oxidizedferredoxin + Digalactosyldiacylglycerol (1-(9Z)-octadecenoyl,2-(4Z,7Z,10Z)-hexadecatrienoyl, 18:1(9Z)/16:3(4Z,7Z,10Z)) <=> 2 H2O + 4 NADP + Reducedferredoxin + Digalactosyldiacylglycerol (1-(9Z,12Z)-octadecadienoyl,2-(4Z,7Z,10Z)-hexadecatrienoyl, 18:2(9Z,12Z)/16:3(4Z,7Z,10Z)) (rxn34930)
- 4 NADPH + O2 + Oxidizedferredoxin + Digalactosyldiacylglycerol (1-(9Z)-octadecenoyl,2-(7Z,10Z,13Z)-hexadecatrienoyl, 18:1(9Z)/16:3(7Z,10Z,13Z)) <=> 2 H2O + 4 NADP + Reducedferredoxin + Digalactosyldiacylglycerol (1-(9Z,12Z)-octadecadienoyl,2-(7Z,10Z,13Z)-hexadecatrienoyl, 18:2(9Z,12Z)/16:3(7Z,10Z,13Z)) (rxn34931)
- 4 NADPH + O2 + Oxidizedferredoxin + Monogalactosyldiacylglycerol (1-(9Z)-octadecenoyl,2-(7Z,10Z,13Z)-hexadecatrienoyl, 18:1(9Z)/16:3(7Z,10Z,13Z)) <=> 2 H2O + 4 NADP + Reducedferredoxin + Monogalactosyldiacylglycerol (1-(9Z)-octadecenoyl,2-(4Z,7Z,10Z,13Z)-hexadecatetraenoyl, 18:1(9Z)/16:4(4Z,7Z,10Z,13Z)) (rxn34968)
- 4 NADPH + O2 + Oxidizedferredoxin + Monogalactosyldiacylglycerol (1-(9Z,12Z)-octadecadienoyl,2-(7Z,10Z)-hexadecadienoyl, 18:2(9Z,12Z)/16:2(7Z,10Z)) <=> 2 H2O + 4 NADP + Reducedferredoxin + Monogalactosyldiacylglycerol (1-(9Z,12Z)-octadecadienoyl,2-(4Z,7Z,10Z)-hexadecatrienoyl, 18:2(9Z,12Z)/16:3(4Z,7Z,10Z)) (rxn34969)
- 4 NADPH + O2 + Oxidizedferredoxin + Monogalactosyldiacylglycerol (1-(9Z,12Z)-octadecadienoyl,2-(7Z,10Z,13Z)-hexadecatrienoyl, 18:2(9Z,12Z)/16:3(7Z,10Z,13Z)) <=> 2 H2O + 4 NADP + Reducedferredoxin + Monogalactosyldiacylglycerol (1-(9Z,12Z)-octadecadienoyl,2-(4Z,7Z,10Z,13Z)-hexadecatetraenoyl, 18:2(9Z,12Z)/16:4(4Z,7Z,10Z,13Z)) (rxn34970)
- 4 NADPH + O2 + Oxidizedferredoxin + Monogalactosyldiacylglycerol (1-(9Z,12Z,15Z)-octadecatrienoyl,2-(7Z,10Z)-hexadecadienoyl, 18:3(9Z,12Z,15Z)/16:2(7Z,10Z)) <=> 2 H2O + 4 NADP + Reducedferredoxin + Monogalactosyldiacylglycerol (1-(9Z,12Z,15Z)-octadecatrienoyl,2-(4Z,7Z,10Z)-hexadecatrienoyl, 18:3(9Z,12Z,15Z)/16:3(4Z,7Z,10Z)) (rxn34971)
- 4 NADPH + O2 + Oxidizedferredoxin + Monogalactosyldiacylglycerol (1-(9Z,12Z,15Z)-octadecatrienoyl,2-(4Z,7Z,10Z)-hexadecatrienoyl, 18:3(9Z,12Z,15Z)/16:3(4Z,7Z,10Z)) <=> 2 H2O + 4 NADP + Reducedferredoxin + Monogalactosyldiacylglycerol (1-(9Z,12Z,15Z)-octadecatrienoyl,2-(4Z,7Z,10Z,13Z)-hexadecatetraenoyl, 18:3(9Z,12Z,15Z)/16:4(4Z,7Z,10Z,13Z)) (rxn34972)
- 4 NADPH + O2 + Oxidizedferredoxin + Monogalactosyldiacylglycerol (1-(9Z)-octadecenoyl,2-hexadecanoyl, 18:1(9Z)/16:0) <=> 2 H2O + 4 NADP + Reducedferredoxin + Monogalactosyldiacylglycerol (1-(9Z)-octadecenoyl,2-(7Z)-hexadecenoyl, 18:1(9Z)/16:1(7Z)) (rxn34973)
- 4 NADPH + O2 + Oxidizedferredoxin + Monogalactosyldiacylglycerol (1-(9Z,12Z)-octadecadienoyl,2-hexadecanoyl, 18:2(9Z,12Z)/16:0) <=> 2 H2O + 4 NADP + Reducedferredoxin + Monogalactosyldiacylglycerol (1-(9Z,12Z)-octadecadienoyl,2-(7Z)-hexadecenoyl, 18:2(9Z,12Z)/16:1(7Z)) (rxn34974)
- 4 NADPH + O2 + Oxidizedferredoxin + Monogalactosyldiacylglycerol (1-(9Z)-octadecenoyl,2-(7Z,10Z)-hexadecadienoyl, 18:1(9Z)/16:2(7Z,10Z)) <=> 2 H2O + 4 NADP + Reducedferredoxin + Monogalactosyldiacylglycerol (1-(9Z)-octadecenoyl,2-(7Z,10Z,13Z)-hexadecatrienoyl, 18:1(9Z)/16:3(7Z,10Z,13Z)) (rxn34977)
- 4 NADPH + O2 + Oxidizedferredoxin + Monogalactosyldiacylglycerol (1-(9Z,12Z)-octadecadienoyl,2-(7Z,10Z)-hexadecadienoyl, 18:2(9Z,12Z)/16:2(7Z,10Z)) <=> 2 H2O + 4 NADP + Reducedferredoxin + Monogalactosyldiacylglycerol (1-(9Z,12Z)-octadecadienoyl,2-(7Z,10Z,13Z)-hexadecatrienoyl, 18:2(9Z,12Z)/16:3(7Z,10Z,13Z)) (rxn34978)
- 4 NADPH + O2 + Oxidizedferredoxin + Monogalactosyldiacylglycerol (1-(9Z,12Z)-octadecadienoyl,2-(4Z,7Z,10Z)-hexadecatrienoyl, 18:2(9Z,12Z)/16:3(4Z,7Z,10Z)) <=> 2 H2O + 4 NADP + Reducedferredoxin + Monogalactosyldiacylglycerol (1-(9Z,12Z)-octadecadienoyl,2-(4Z,7Z,10Z,13Z)-hexadecatetraenoyl, 18:2(9Z,12Z)/16:4(4Z,7Z,10Z,13Z)) (rxn34979)
- 4 NADPH + O2 + Oxidizedferredoxin + Monogalactosyldiacylglycerol (1-(9Z,12Z)-octadecadienoyl,2-hexadecanoyl, 18:2(9Z,12Z)/16:0) <=> 2 H2O + 4 NADP + Reducedferredoxin + Monogalactosyldiacylglycerol (1-(9Z,12Z,15Z)-octadecatrienoyl,2-hexadecanoyl, 18:3(9Z,12Z,15Z)/16:0) (rxn34980)
- 4 NADPH + O2 + Oxidizedferredoxin + Monogalactosyldiacylglycerol (1-(9Z,12Z)-octadecadienoyl,2-(7Z,10Z)-hexadecadienoyl, 18:2(9Z,12Z)/16:2(7Z,10Z)) <=> 2 H2O + 4 NADP + Reducedferredoxin + Monogalactosyldiacylglycerol (1-(9Z,12Z,15Z)-octadecatrienoyl,2-(7Z,10Z)-hexadecadienoyl, 18:3(9Z,12Z,15Z)/16:2(7Z,10Z)) (rxn34981)
- 4 NADPH + O2 + Oxidizedferredoxin + Monogalactosyldiacylglycerol (1-(9Z,12Z)-octadecadienoyl,2-(4Z,7Z,10Z)-hexadecatrienoyl, 18:2(9Z,12Z)/16:3(4Z,7Z,10Z)) <=> 2 H2O + 4 NADP + Reducedferredoxin + Monogalactosyldiacylglycerol (1-(9Z,12Z,15Z)-octadecatrienoyl,2-(4Z,7Z,10Z)-hexadecatrienoyl, 18:3(9Z,12Z,15Z)/16:3(4Z,7Z,10Z)) (rxn34982)
- 4 NADPH + O2 + Oxidizedferredoxin + Monogalactosyldiacylglycerol (1-(9Z,12Z)-octadecadienoyl,2-(7Z,10Z,13Z)-hexadecatrienoyl, 18:2(9Z,12Z)/16:3(7Z,10Z,13Z)) <=> 2 H2O + 4 NADP + Reducedferredoxin + Monogalactosyldiacylglycerol (1-(9Z,12Z,15Z)-octadecatrienoyl,2-(7Z,10Z,13Z)-hexadecatrienoyl, 18:3(9Z,12Z,15Z)/16:3(7Z,10Z,13Z)) (rxn34983)
- 4 NADPH + O2 + Oxidizedferredoxin + Monogalactosyldiacylglycerol (1-(9Z,12Z,15Z)-octadecatrienoyl,2-(7Z,10Z)-hexadecadienoyl, 18:3(9Z,12Z,15Z)/16:2(7Z,10Z)) <=> 2 H2O + 4 NADP + Reducedferredoxin + Monogalactosyldiacylglycerol (1-(9Z,12Z,15Z)-octadecatrienoyl,2-(7Z,10Z,13Z)-hexadecatrienoyl, 18:3(9Z,12Z,15Z)/16:3(7Z,10Z,13Z)) (rxn34984)
- 4 NADPH + O2 + Oxidizedferredoxin + Monogalactosyldiacylglycerol (1-(9Z,12Z)-octadecadienoyl,2-(4Z,7Z,10Z,13Z)-hexadecatetraenoyl, 18:2(9Z,12Z)/16:4(4Z,7Z,10Z,13Z)) <=> 2 H2O + 4 NADP + Reducedferredoxin + Monogalactosyldiacylglycerol (1-(9Z,12Z,15Z)-octadecatrienoyl,2-(4Z,7Z,10Z,13Z)-hexadecatetraenoyl, 18:3(9Z,12Z,15Z)/16:4(4Z,7Z,10Z,13Z)) (rxn34985)
- 4 NADPH + O2 + Oxidizedferredoxin + Monogalactosyldiacylglycerol (1-(9Z,12Z,15Z)-octadecatrienoyl,2-(7Z,10Z,13Z)-hexadecatrienoyl, 18:3(9Z,12Z,15Z)/16:3(7Z,10Z,13Z)) <=> 2 H2O + 4 NADP + Reducedferredoxin + Monogalactosyldiacylglycerol (1-(9Z,12Z,15Z)-octadecatrienoyl,2-(4Z,7Z,10Z,13Z)-hexadecatetraenoyl, 18:3(9Z,12Z,15Z)/16:4(4Z,7Z,10Z,13Z)) (rxn34986)
- 4 NADPH + O2 + Oxidizedferredoxin + Monogalactosyldiacylglycerol (1-(9Z)-octadecenoyl,2-(7Z)-hexadecenoyl, 18:1(9Z)/16:1(7Z)) <=> 2 H2O + 4 NADP + Reducedferredoxin + Monogalactosyldiacylglycerol (1-(9Z)-octadecenoyl,2-(7Z,10Z)-hexadecadienoyl, 18:1(9Z)/16:2(7Z,10Z)) (rxn34987)
- 4 NADPH + O2 + Oxidizedferredoxin + Monogalactosyldiacylglycerol (1-(9Z)-octadecenoyl,2-hexadecanoyl, 18:1(9Z)/16:0) <=> 2 H2O + 4 NADP + Reducedferredoxin + Monogalactosyldiacylglycerol (1-(9Z,12Z)-octadecadienoyl,2-hexadecanoyl, 18:2(9Z,12Z)/16:0) (rxn34988)
- 4 NADPH + O2 + Oxidizedferredoxin + Monogalactosyldiacylglycerol (1-(9Z)-octadecenoyl,2-(7Z)-hexadecenoyl, 18:1(9Z)/16:1(7Z)) <=> 2 H2O + 4 NADP + Reducedferredoxin + Monogalactosyldiacylglycerol (1-(9Z,12Z)-octadecadienoyl,2-(7Z)-hexadecenoyl, 18:2(9Z,12Z)/16:1(7Z)) (rxn34989)
- 4 NADPH + O2 + Oxidizedferredoxin + Monogalactosyldiacylglycerol (1-(9Z)-octadecenoyl,2-(9Z)-hexadecenoyl, 18:1(9Z)/16:1(9Z)) <=> 2 H2O + 4 NADP + Reducedferredoxin + Monogalactosyldiacylglycerol (1-(9Z,12Z)-octadecadienoyl,2-(9Z)-hexadecenoyl, 18:2(9Z,12Z)/16:1(9Z)) (rxn34990)
- 4 NADPH + O2 + Oxidizedferredoxin + Monogalactosyldiacylglycerol (1-(9Z)-octadecenoyl,2-(7Z,10Z)-hexadecadienoyl, 18:1(9Z)/16:2(7Z,10Z)) <=> 2 H2O + 4 NADP + Reducedferredoxin + Monogalactosyldiacylglycerol (1-(9Z,12Z)-octadecadienoyl,2-(7Z,10Z)-hexadecadienoyl, 18:2(9Z,12Z)/16:2(7Z,10Z)) (rxn34991)
- 4 NADPH + O2 + Oxidizedferredoxin + Monogalactosyldiacylglycerol (1-(9Z,12Z)-octadecadienoyl,2-(7Z)-hexadecenoyl, 18:2(9Z,12Z)/16:1(7Z)) <=> 2 H2O + 4 NADP + Reducedferredoxin + Monogalactosyldiacylglycerol (1-(9Z,12Z)-octadecadienoyl,2-(7Z,10Z)-hexadecadienoyl, 18:2(9Z,12Z)/16:2(7Z,10Z)) (rxn34992)
- 4 NADPH + O2 + Oxidizedferredoxin + Monogalactosyldiacylglycerol (1-(9Z)-octadecenoyl,2-(7Z,10Z,13Z)-hexadecatrienoyl, 18:1(9Z)/16:3(7Z,10Z,13Z)) <=> 2 H2O + 4 NADP + Reducedferredoxin + Monogalactosyldiacylglycerol (1-(9Z,12Z)-octadecadienoyl,2-(7Z,10Z,13Z)-hexadecatrienoyl, 18:2(9Z,12Z)/16:3(7Z,10Z,13Z)) (rxn34993)
- 4 NADPH + O2 + Oxidizedferredoxin + Monogalactosyldiacylglycerol (1-(9Z)-octadecenoyl,2-(4Z,7Z,10Z,13Z)-hexadecatetraenoyl, 18:1(9Z)/16:4(4Z,7Z,10Z,13Z)) <=> 2 H2O + 4 NADP + Reducedferredoxin + Monogalactosyldiacylglycerol (1-(9Z,12Z)-octadecadienoyl,2-(4Z,7Z,10Z,13Z)-hexadecatetraenoyl, 18:2(9Z,12Z)/16:4(4Z,7Z,10Z,13Z)) (rxn34994)
- 4 NADPH + O2 + Oxidizedferredoxin + Sulfoquinovosyldiacylglycerol (1-(9Z,12Z)-octadecadienoyl,2-hexadecanoyl, 18:2(9Z,12Z)/16:0) <=> 2 H2O + 4 NADP + Reducedferredoxin + Sulfoquinovosyldiacylglycerol (1-(9Z,12Z,15Z)-octadecatrienoyl,2-hexadecanoyl, 18:3(9Z,12Z,15Z)/16:0) (rxn35091)
- 4 NADPH + O2 + Oxidizedferredoxin + Sulfoquinovosyldiacylglycerol (1-(9Z)-octadecenoyl,2-hexadecanoyl, 18:1(9Z)/16:0) <=> 2 H2O + 4 NADP + Reducedferredoxin + Sulfoquinovosyldiacylglycerol (1-(9Z,12Z)-octadecadienoyl,2-hexadecanoyl, 18:2(9Z,12Z)/16:0) (rxn35092)
- 4 NADPH + O2 + Oxidizedferredoxin + Phosphatidylglycerol (1-(11Z)-octadecenoyl,2-hexadecanoyl, 18:1(11Z)/16:0) <=> 2 H2O + 4 NADP + Reducedferredoxin + Phosphatidylglycerol (1-(11Z)-octadecenoyl,2-(3E)-hexadecenoyl, 18:1(11Z)/16:1(3E)) (rxn35169)
- 4 NADPH + O2 + Oxidizedferredoxin + Phosphatidylglycerol (1-(9Z)-octadecenoyl,2-hexadecanoyl, 18:1(9Z)/16:0) <=> 2 H2O + 4 NADP + Reducedferredoxin + Phosphatidylglycerol (1-(9Z)-octadecenoyl,2-(3E)-hexadecenoyl, 18:1(9Z)/16:1(3E)) (rxn35170)
- 4 NADPH + O2 + Oxidizedferredoxin + Phosphatidylglycerol (1-(9Z,12Z)-octadecadienoyl,2-hexadecanoyl, 18:2(9Z,12Z)/16:0) <=> 2 H2O + 4 NADP + Reducedferredoxin + Phosphatidylglycerol (1-(9Z,12Z)-octadecadienoyl,2-(3E)-hexadecenoyl, 18:2(9Z,12Z)/16:1(3E)) (rxn35171)
- 4 NADPH + O2 + Oxidizedferredoxin + Phosphatidylglycerol (1-(9Z,12Z,15Z)-octadecatrienoyl,2-hexadecanoyl, 18:3(9Z,12Z,15Z)/16:0) <=> 2 H2O + 4 NADP + Reducedferredoxin + Phosphatidylglycerol (1-(9Z,12Z,15Z)-octadecatrienoyl,2-(3E)-hexadecenoyl, 18:3(9Z,12Z,15Z)/16:1(3E)) (rxn35172)
- 4 NADPH + O2 + Oxidizedferredoxin + Phosphatidylglycerol (1-(9Z,12Z)-octadecadienoyl,2-hexadecanoyl, 18:2(9Z,12Z)/16:0) <=> 2 H2O + 4 NADP + Reducedferredoxin + Phosphatidylglycerol (1-(9Z,12Z,15Z)-octadecatrienoyl,2-hexadecanoyl, 18:3(9Z,12Z,15Z)/16:0) (rxn35181)
- 4 NADPH + O2 + Oxidizedferredoxin + Phosphatidylglycerol (1-(9Z)-octadecenoyl,2-hexadecanoyl, 18:1(9Z)/16:0) <=> 2 H2O + 4 NADP + Reducedferredoxin + Phosphatidylglycerol (1-(9Z,12Z)-octadecadienoyl,2-hexadecanoyl, 18:2(9Z,12Z)/16:0) (rxn35182)
- Glycolate + Oxidizedferredoxin <=> Glyoxalate + 2 H+ + Reducedferredoxin (rxn35210)
- Oxidizedferredoxin + 2 Plastocyanin(Cu+) + 2 photon (406 to 454 nm, indigo/blue) <=> Reducedferredoxin + 2 Plastocyanin(Cu2+) (rxn35365)
- Oxidizedferredoxin + 2 Plastocyanin(Cu+) + 2 photon (662 to 691 nm, red) <=> Reducedferredoxin + 2 Plastocyanin(Cu2+) (rxn35367)
- 2 ADP + 2 Phosphate + Chlorophyllide + Oxidizedferredoxin <=> 2 H2O + 2 ATP + Protochlorophyllide + Reducedferredoxin (rxn39679)
- H2O + RCHO + 2 Oxidizedferredoxin <=> Carboxylic acid + 2 H+ + 2 Reducedferredoxin (rxn39794)
- H2O + Glyceraldehyde3-phosphate + 2 Oxidizedferredoxin <=> 3 H+ + 3-Phosphoglycerate + 2 Reducedferredoxin (rxn39795)
- CoA + 3MOP + 2 Oxidizedferredoxin <=> CO2 + H+ + 2 Reducedferredoxin + (S)-2-Methylbutanoyl-CoA (rxn39909)
- H2O + L-Glutamate + 2 Oxidizedferredoxin <=> NH3 + 2-Oxoglutarate + 2 H+ + 2 Reducedferredoxin (rxn39998)
- CoA + 2 Oxidizedferredoxin + 2-Oxo acid <=> CO2 + H+ + Acyl-CoA + 2 Reducedferredoxin (rxn40295, EC 1.2.7.11)
- Reduced coenzyme F420 + 2 Oxidizedferredoxin <=> 2 H+ + Coenzyme F420 + 2 Reducedferredoxin (rxn40355, EC 1.5.7.2)
Consumed in:
- 2 H+ + 2 Reducedferredoxin <=> 2 Oxidizedferredoxin + H2 (rxn05759, EC 1.12.7.2, 1.12.99.-)
- NADP + H+ + Reducedferredoxin <=> NADPH + Oxidizedferredoxin (rxn05937, EC 1.18.1.2)
- CO2 + Acetyl-CoA + H+ + Reducedferredoxin <=> CoA + Pyruvate + Oxidizedferredoxin (rxn05938, EC 1.2.7.1)
- CO2 + H+ + Succinyl-CoA + Reducedferredoxin <=> CoA + 2-Oxoglutarate + Oxidizedferredoxin (rxn05939, EC 1.2.7.3)
- 2 H+ + 5-10-Methylenetetrahydrofolate + Reducedferredoxin <=> 5-Methyltetrahydrofolate + Oxidizedferredoxin (rxn05942, EC 1.5.7.1)
- O2 + 2 H+ + Progesterone + Reducedferredoxin <=> H2O + 11beta-Hydroxyprogesterone + Oxidizedferredoxin (rxn06133, EC 1.14.15.4)
- O2 + 2 H+ + Cortodoxone + Reducedferredoxin <=> H2O + Cortisol + Oxidizedferredoxin (rxn06262, EC 1.14.15.4)
- 2 H+ + 6-Hydroxynicotinate + Reducedferredoxin <=> 1,4,5,6-Tetrahydro-6-oxonicotinate + Oxidizedferredoxin (rxn06329, EC 1.3.7.1)
- O2 + 2 H+ + DOC + Reducedferredoxin <=> H2O + Corticosterone + Oxidizedferredoxin (rxn06507, EC 1.14.15.4)
- 16 H2O + 16 ATP + N2 + 8 Reducedferredoxin <=> 16 ADP + 16 Phosphate + 2 NH3 + 6 H+ + 8 Oxidizedferredoxin + H2 (rxn06874, EC 1.18.6.1)
- H2O + ATP + H+ + Ethyne + Reducedferredoxin <=> ADP + Phosphate + Ethylene + Oxidizedferredoxin (rxn06926, EC 1.18.6.1)
- O2 + 2 H+ + Choline + 2 Reducedferredoxin <=> H2O + Betaine aldehyde hydrate + 2 Oxidizedferredoxin (rxn06954, EC 1.14.15.7)
- 4 H+ + Biliverdin + Reducedferredoxin <=> (3Z)-Phycocyanobilin + Oxidizedferredoxin (rxn06980, EC 1.3.7.5)
- 2 H+ + Biliverdin + Reducedferredoxin <=> 15,16-Dihydrobiliverdin + Oxidizedferredoxin (rxn06981, EC 1.3.7.2)
- 2 H+ + 15,16-Dihydrobiliverdin + Reducedferredoxin <=> (3Z)-Phycoerythrobilin + Oxidizedferredoxin (rxn06982, EC 1.3.7.3)
- NAD + H+ + Reducedferredoxin <=> NADH + Oxidizedferredoxin (rxn06990, EC 1.18.1.3)
- O2 + 2 H+ + Choline + 2 Reducedferredoxin <=> 2 H2O + Betaine aldehyde + 2 Oxidizedferredoxin (rxn07270, EC 1.14.15.7)
- 16 H2O + 16 ATP + 8 Reducedferredoxin <=> 16 ADP + 16 Phosphate + 16 H+ + 8 Oxidizedferredoxin + 8 e- (rxn11947, EC 1.18.6.1)
- O2 + 2 H+ + 17alpha-Hydroxyprogesterone + Reducedferredoxin <=> H2O + 21-Deoxycortisol + Oxidizedferredoxin (rxn11982, EC 1.14.15.4)
- O2 + 2 H+ + 17alpha,21-Dihydroxypregnenolone + Reducedferredoxin <=> H2O + 11beta,17alpha,21-Trihydroxypregnenolone + Oxidizedferredoxin (rxn12002, EC 1.14.15.4)
- CO2 + Acetyl-CoA + H+ + 2 Reducedferredoxin <=> CoA + Pyruvate + 2 Oxidizedferredoxin (rxn13974, EC 1.2.7.-, 1.2.7.1)
- CO2 + H+ + Succinyl-CoA + 2 Reducedferredoxin <=> CoA + 2-Oxoglutarate + 2 Oxidizedferredoxin (rxn14048, EC 1.2.7.3)
- H+ + 2-C-methyl-D-erythritol2-4-cyclodiphosphate + 2 Reducedferredoxin <=> H2O + 1-Hydroxy-2-methyl-2-butenyl 4-diphosphate + 2 Oxidizedferredoxin (rxn14070, EC 1.17.7.1)
- NADP + H+ + 2 Reducedferredoxin <=> NADPH + 2 Oxidizedferredoxin (rxn14159, EC 1.18.1.2)
- 2 H+ + 5-10-Methylenetetrahydrofolate + 2 Reducedferredoxin <=> 5-Methyltetrahydrofolate + 2 Oxidizedferredoxin (rxn14396, EC 1.5.7.1)
- 2 H+ + Chlorophyllide + Reducedferredoxin <=> Oxidizedferredoxin + 3-Vinylbacteriochlorophyllide a (rxn15923)
- 3 H+ + Reducedferredoxin + 3-Hydroxyethylchlorophyllide a <=> Oxidizedferredoxin + 3-Hydroxyethylbacteriochlorophyllide a (rxn15930)
- 3 H+ + 2 Reducedferredoxin + 7(1)-Hydroxychlorophyll a <=> H2O + Chlorophyll a + 2 Oxidizedferredoxin (rxn15941, EC 1.17.7.2)
- 2 H+ + trdox + 2 Reducedferredoxin <=> trdrd + 2 Oxidizedferredoxin (rxn16344, EC 1.8.7.2)
- O2 + 2 H+ + Progesterone + Reducedferredoxin <=> H2O + Oxidizedferredoxin + 15beta-Hydroxyprogesterone (rxn16430, EC 1.14.15.8)
- 5 H2O + 5 ATP + 3 Reducedferredoxin <=> 5 ADP + 5 Phosphate + 5 H+ + 3 Oxidizedferredoxin (rxn31380)
- 10 2-Oxoglutarate + 10 L-Glutamine + 20 H+ + 7 Reducedferredoxin <=> 20 L-Glutamate + 7 Oxidizedferredoxin (rxn31383)
- Nitrite + Reducedferredoxin <=> H2O + NH3 + Oxidizedferredoxin (rxn31402)
- Sulfite + Reducedferredoxin <=> H2O + H2S + Oxidizedferredoxin (rxn31409)
- 5 NADP + 5 H+ + 3 Reducedferredoxin <=> 5 NADPH + 3 Oxidizedferredoxin (rxn31414)
- O2 + Choline + Reducedferredoxin <=> H2O + Betaine aldehyde + Oxidizedferredoxin (rxn31521)
- 5 H+ + 5 2-C-methyl-D-erythritol2-4-cyclodiphosphate + 2 Reducedferredoxin <=> 5 H2O + 5 1-Hydroxy-2-methyl-2-butenyl 4-diphosphate + 2 Oxidizedferredoxin (rxn31548)
- Reducedferredoxin + 2 Plastocyanin(Cu2+) <=> Oxidizedferredoxin + 2 Plastocyanin(Cu+) (rxn34201)
- O2 + beta-Carotene + Reducedferredoxin <=> H2O + Echinenone + Oxidizedferredoxin (rxn34637)
- 2 H2O + 2 ATP + Benzoyl-CoA + Reducedferredoxin <=> 2 ADP + 2 Phosphate + Cyclohexa-1,5-dienecarbonyl-CoA + Oxidizedferredoxin (rxn39342)
- 2 H+ + 4-Hydroxybenzoyl-CoA + Reducedferredoxin <=> H2O + Benzoyl-CoA + Oxidizedferredoxin (rxn39495)
- O2 + Reducedferredoxin + Spirilloxanthin <=> H2O + Oxidizedferredoxin + 2-Ketospirilloxanthin (rxn39815, EC 1.14.15.9)
- O2 + Reducedferredoxin + 2-Ketospirilloxanthin <=> H2O + Oxidizedferredoxin + 2,2'-Diketospirilloxanthin (rxn39816)
- O2 + Reducedferredoxin + Spheroidene <=> H2O + Oxidizedferredoxin + Spheroidenone (rxn39820)
- CoA + CO2 + H+ + Reducedferredoxin + Methylcorrinoid <=> H2O + Acetyl-CoA + Oxidizedferredoxin + Corrinoid (rxn39948)
- O2 + 2 H+ + Reducedferredoxin + 1-Deoxypentalenate <=> H2O + Oxidizedferredoxin + Pentalenate (rxn40047, EC 1.14.15.11)
- O2 + 2 H+ + 2 Reducedferredoxin + Pentalenolactone F <=> 2 H2O + 2 Oxidizedferredoxin + Pentalenolactone (rxn40051, EC 1.14.19.8)
- 3 O2 + 5 H+ + 6 Reducedferredoxin + Cyclo(L-leucyl-L-leucyl) <=> 4 H2O + 6 Oxidizedferredoxin + Pulcherriminic acid (rxn40154, EC 1.14.15.13)
- 2 H+ [inside] + FADH2 [inside] + 2 Reducedferredoxin [inside] <=> FAD [inside] + 2 Oxidizedferredoxin [inside] + 2 H2 [outside] (rxn48576)